thiamine metabolism in Clostridium acetobutylicum ATCC 824
Subsystem of OptFlux repository model iCAC490, a genome-scale metabolic model of Clostridium acetobutylicum ATCC 824. It holds 9 reactions and 3 genes.

- H2O + Thiamin diphosphate => Orthophosphate + 0.91 H+ + Thiamin monophosphate in the cytoplasm. Thiamin diphosphate phosphohydrolase (EC 3.6.1.15), encoded by CAC2665.
- ATP + Thiamin diphosphate <=> ADP + Thiamin triphosphate in the cytoplasm. ATP:thiamine-diphosphate phosphotransferase (EC 2.7.4.15, 2.7.6.2), encoded by Unassigned.
- ATP + 5-(2-Hydroxyethyl)-4-methylthiazole <=> ADP + 0.67 H+ + 4-Methyl-5-(2-phosphoethyl)-thiazole in the cytoplasm. ATP:4-methyl-5-(2-hydroxyethyl)-thiazole 2-phosphotransferase (EC 2.7.1.50), encoded by CAC3096.
- L-Tyrosine + 1-Deoxy-D-xylulose 5-phosphate + C15815|C15815|Thiamine biosynthesis intermediate 6 <=> 4-Methyl-5-(2-phosphoethyl)-thiazole in the cytoplasm. NaN, encoded by Unassigned.
- L-Tyrosine + Iminoglycine|Iminoglycine|Iminoacetic acid + C15815|C15815|Thiamine biosynthesis intermediate 6 <=> 4-Methyl-5-(2-phosphoethyl)-thiazole in the cytoplasm. NaN, encoded by Unassigned.
- ATP + C15810|C15810|Thiamine biosynthesis intermediate 1 <=> Diphosphate + C15813|C15813|Thiamine biosynthesis intermediate 4 in the cytoplasm. NaN, encoded by Unassigned.
- [Enzyme]-S-sulfanylcysteine + C15813|C15813|Thiamine biosynthesis intermediate 4 <=> C15814|C15814|Thiamine biosynthesis intermediate 5 in the cytoplasm. NaN, encoded by Unassigned.
- C15814|C15814|Thiamine biosynthesis intermediate 5 <=> C15815|C15815|Thiamine biosynthesis intermediate 6 in the cytoplasm. NaN, encoded by Unassigned.
- L-Cysteine + [Enzyme]-cysteine <=> L-Alanine + [Enzyme]-S-sulfanylcysteine in the cytoplasm. L-cysteine:[ThiI] sulfurtransferase (EC 2.8.1.7), encoded by Unassigned.